Relations of Homo sapiens LBH in Comparative Toxicogenomics Database, through Pathway Commons
Pathway Commons computed the links between genes from records about chemicals. Many just mean that two genes share a chemical or a treatment in the cited papers.

LBH has its expression controlled by ESR2 [PMID 19059307]; NAT10 [PMID 35877022]; TGFB1 [PMID 30165855].
LBH is affected by (-)-demecolcine [PMID 23649840]; 17beta-estradiol [PMID 22217510, 22574217, 30165855]; Dasatinib [PMID 20579391]; N(alpha)-methyl-L-tryptophan [PMID 31054353]; N-methyl-4-phenylpyridinium [PMID 24810058]; S-(1,2-dichlorovinyl)-L-cysteine [PMID 33725128, 35811015]; Silver [PMID 28959546]; T-2 toxin [PMID 34581912]; Vincristine [PMID 23649840]; aldehyde [PMID 25014914]; all-trans-retinoic acid [PMID 21934132, 23830798]; arsenite(3-) [PMID 22959463]; benzo[a]pyrene [PMID 22178795, 27901495, 32234424]; bis(2-chloroethyl) sulfide [PMID 25102026]; bis(2-ethylhexyl) phthalate [PMID 31163220]; bisphenol A [PMID 27685785]; butan-1-ol [PMID 29432896]; butanal [PMID 26079696]; calcitriol [PMID 16002434]; cisplatin [PMID 27392435]; copper(II) sulfate [PMID 19549813]; cyclosporin A [PMID 20106945, 27989131]; cytarabine [PMID 21198554]; doxorubicin [PMID 29803840]; ethanol [PMID 29432896].
LBH is affected by fenofibrate [PMID 25572481]; hydrogen peroxide [PMID 20044591]; indometacin [PMID 16984733, 28201806]; irinotecan [PMID 18927307]; isobutanol [PMID 29432896]; lipopolysaccharide [PMID 25613284, 25890327, 35811015]; methylisothiazolinone [PMID 31629900]; methylmercury chloride [PMID 28001369]; mono(2-ethylhexyl) phthalate [PMID 36695872]; niclosamide [PMID 36318118]; norethisterone acetate [PMID 22217510]; pentanal [PMID 26079696]; poly(ethylene glycol) [PMID 24888373]; propanal [PMID 26079696]; quercetin [PMID 21632981]; raloxifene hydrochloride [PMID 19059307]; silicon dioxide [PMID 25351596, 25895662]; sodium arsenite [PMID 16322246, 29301061]; sunitinib [PMID 31533062]; tamoxifen [PMID 19059307]; tebuconazole [PMID 30458266]; thapsigargin [PMID 29453283]; trichostatin A [PMID 15901671, 24935251]; triclosan [PMID 30510588]; urethane [PMID 28818685].
LBH is affected by valproic acid [PMID 15901671, 21427059, 24935251, 28001369, 29154799]; zoledronic acid [PMID 24714768].